MNXR175136: xenobiotic-transporting ATPase

Reaction: H(+) [side 1] + ADP [side 1] + gentamicin B1 [side 2] + phosphate [side 1] = ATP [side 1] + gentamicin B1 [side 1] + H2O [side 1]
Mass and charge balanced. Transport between compartments.
EC numbers: 3.6.3.44 (Transferred entry: 7.6.2.2)

The same reaction in each source database:
- ModelSEED rxn18834 (xenobiotic-transporting ATPase; 3.6.3.44-RXN.ce.metaexp.CPD-14218_CPD-14218; ATP phosphohydrolase (steroid-exporting); ATP phosphohydrolase (xenobiotic-exporting); MDR protein; P-glycoprotein; PDR protein; multidrug-resistance protein; pleiotropic-drug-resistance protein; steroid-transporting ATPase): H2O [inside] + ATP [inside] + gentamicin B1 [inside] = ADP [inside] + Phosphate [inside] + H+ [inside] + gentamicin B1 [outside]
